Novel Cysteine-Centered Sulfur Metabolic Pathway in the Thermotolerant Methylotrophic Yeast Hansenula polymorpha
Novel Cysteine-Centered Sulfur Metabolic Pathway in the Thermotolerant Methylotrophic Yeast Hansenula polymorpha . Min Jeong Sohn, et al. PLoS One. 2014;9(6):e100725. PMC4069077, F1

Inorganic sulfide can be combined with O-acetylhomoserine or O-acetylserine to produce homocysteine and cysteine, respectively. The budding yeasts S. cerevisiae (A) has only O-acetylhomoserin pathway for sulfide incorporation, whereas the fission yeast S. pombe (B) and the filamentous fungus A. nidulans (C) possess both pathways. The present study proposes that H. polymorpha (D) has only O-acetylserine pathway.
